Increase, cilia movement leads to induced spawning
Key event relationship 1321, AOP-Wiki
Upstream event: Increase, cilia movement
Downstream event: induced spawning

Part of:
- 5-hydroxytryptamine transporter (5-HTT) inhibition leading to population increase (AOP 195)